Automatic matches of the figure's words to Homo sapiens gene names (unchecked): MRAS, PTPRG

Caption: Schematic illustration of the biological role of cMras in LUAD carcinogenesis. cMras can bind to miR‐567 as a miRNA sponge, exerting its function via regulating the downstream target PTPRG; cMras knockdown can promote LUAD cell proliferation and motility
Paper: Circular RNA cMras inhibits lung adenocarcinoma progression via modulating miR‐567/PTPRG regulatory pathway. Chengtao Yu, et al. Cell Prolif. 2019 May;52(3):e12610. PMC6536402, F8
Pathway figure: The biological role of cMras in LUAD carcinogenesis
